Organism: Homo sapiens
EC: 3.1.3.16
Specific function: Preferentially catalyzes the dephosphorylation of 'Ser-5' within the tandem 7 residues repeats in the C-terminal domain (CTD) of the largest RNA polymerase II subunit POLR2A. Negatively regulates RNA polymerase II transcription, possibly by controlling the transition from initiation/capping to processive transcript elongation (By similarity). Recruited by REST to neuronal genes that contain RE-1 elements, leading to neuronal gene silencing in non-neuronal cells.

Reactions:
A phosphoprotein + Water = a protein + Phosphate (experimental data)

Associated metabolites:
Water; Phosphate

Gene Ontology:
Biological process: dephosphorylation
Cellular component: nucleus
Molecular function: phosphoprotein phosphatase activity; metal ion binding

Protein: CTD small phosphatase-like protein (gene CTDSPL, UniProt O15194, HMDBP11651, locus 3p21.3); also called CTDSP-like, Carboxy-terminal domain RNA polymerase II polypeptide A small phosphatase 3, NIF-like protein, Nuclear LIM interactor-interacting factor 1, Protein YA22, RBSP3, Small C-terminal domain phosphatase 3, NLI-interacting factor 1, hYA22, SCP3, Small CTD phosphatase 3